Il13ra1
Organism: Mus musculus
Protein name: Interleukin-13 receptor subunit alpha-1

Ligands in cell-cell communication lists:
Il13 (Interleukin-13): listed by Baccin 2020, Cain 2020, CellChatDB v2, CellTalkDB, ConnectomeDB2025, Ding 2016, NicheNet v1, OmniPath ligrecextra, Skelly 2018, Yuzwa 2016; IL4 signalling; secreted signaling; KEGG: mmu04060; inferred from the human pair; stimulation; Interleukin; secreted ligand; curators' verdict: not expressed; PMID 12704343, 11278629, 18451175, 20856220, 18243101, 21097505, 26192618, 9013879, 8910586, 21469115, 20223216, 12401408, 7521688, 18250477, 16413922, 33961781, 21840487, 14657224, 26755705, 19833085, 14610620, 17485448, 20406969, 23390297, 24091328, 7543512, 23124025, 12223527, 15099563, 11313257, 9535722, 16243976, 17404308, 26554818, 10485906, 20510870, 21115385, 20184663, 7512720, 23180781, 27216177, 23331499, 11867689, 24030977
Il4 (Interleukin-4): listed by Baccin 2020, Cain 2020, CellTalkDB, ConnectomeDB2025, Ding 2016, NicheNet v1, OmniPath ligrecextra, Skelly 2018, Yuzwa 2016; inferred from the human pair; stimulation; Interleukin; secreted ligand; curators' verdict: not expressed; PMID 18243101, 23103943, 12704343, 10641437, 18480254